(6Z,9Z,12Z,15Z,18Z,21Z)-Tetracosahexaenoyl-CoA (cpd14889) in ModelSEED biochemistry

formula C45H66N7O17P3S, charge -4, mass 1102.0; SMILES CC/C=C\C/C=C\C/C=C\C/C=C\C/C=C\C/C=C\CCCCC(=O)SCCNC(=O)CCNC(=O)[C@H](O)C(C)(C)COP(=O)([O-])OP(=O)([O-])OC[C@H]1O[C@@H](n2cnc3c(N)ncnc32)[C@H](O)[C@@H]1OP(=O)([O-])[O-]; InChIKey KRIFZIRXAAITHR-KWFBMMABSA-J

Synonyms: (6Z,9Z,12Z,15Z,18Z,21Z)-tetracosa-6,9,12,15,18,21-hexaenoyl-CoA; (6Z,9Z,12Z,15Z,18Z,21Z)-tetracosahexaenoyl-coenzyme A(4-); 3'-phosphonatoadenosine 5'-{3-[(3R)-3-hydroxy-2,2-dimethyl-4-oxo-4-({3-[(2-{[(6Z,9Z,12Z,15Z,18Z,21Z)-tetracosa-6,9,12,15,18,21-hexaenoyl]sulfanyl}ethyl)amino]-3-oxopropyl}amino)butyl] diphosphate}; all-cis6,-9,12,15,18,21-tetracosahexaenoyl-CoA; tetracosahexaenoyl-CoA

KEGG C16168; MetaCyc CPD-17385; ChEBI 74086; BiGG tethex3coa

Formed in:
- FADH2 + (2E,6Z,9Z,12Z,15Z,18Z,21Z)-Tetracosahepta-2,6,9,12,15,18,21-enoyl- CoA => FAD + (6Z,9Z,12Z,15Z,18Z,21Z)-Tetracosahexaenoyl-CoA (rxn07724, EC 1.3.3.6)
- O2 + 2 H+ + (9Z,12Z,15Z,18Z,21Z)-Tetracosaheptaenoyl-CoA + 2 FERROCYTOCHROME-B5 <=> 2 H2O + (6Z,9Z,12Z,15Z,18Z,21Z)-Tetracosahexaenoyl-CoA + 2 FERRICYTOCHROME-B5 (rxn42577)
- O2 + 2 H+ + (9Z,12Z,15Z,18Z,21Z)-Tetracosaheptaenoyl-CoA + 2 Fe(II)-[cytochrome b5] <=> 2 H2O + (6Z,9Z,12Z,15Z,18Z,21Z)-Tetracosahexaenoyl-CoA + 2 Fe(III)-[cytochrome b5] (rxn50587)
Consumed in:
- O2 + (6Z,9Z,12Z,15Z,18Z,21Z)-Tetracosahexaenoyl-CoA => H2O2 + (2E,6Z,9Z,12Z,15Z,18Z,21Z)-Tetracosahepta-2,6,9,12,15,18,21-enoyl- CoA (rxn47321)
- H+ + Malonyl-CoA + (6Z,9Z,12Z,15Z,18Z,21Z)-Tetracosahexaenoyl-CoA <=> CoA + CO2 + 3-oxo-(8Z,11Z,14Z,17Z,20Z,23Z)-hexacosahexaenoyl-CoA (rxn50578)